Uridine phosphorylase (udp, b3831, UniProt P12758); also called UPase, UrdPase

Organism: Escherichia coli K-12 MG1655
EC: 2.4.2.3
Location: Cytoplasm
General function: Involved in transferase activity, transferring pentosyl groups
Specific function: Catalyzes the reversible phosphorylytic cleavage of uridine and deoxyuridine to uracil and ribose- or deoxyribose-1- phosphate. The produced molecules are then utilized as carbon and energy sources or in the rescue of pyrimidine bases for nucleotide synthesis

Reactions:
Uridine + Phosphate <=> Uracil + alpha-D-Ribose 1-phosphate + Ribose-1-phosphate
5-FU + alpha-D-Ribose 1-phosphate <=> 5-Fluorouridine + Phosphate

Metabolites:
Deoxyribose 1-phosphate; Deoxyuridine; Inorganic phosphate; Phosphate; Ribose-1-phosphate; Uracil; Uridine

Gene Ontology:
Component: cell part; cytoplasm; intracellular part
Function: catalytic activity; transferase activity; transferase activity, transferring glycosyl groups; transferase activity, transferring pentosyl groups; uridine phosphorylase activity
Process: cellular nitrogen compound metabolic process; metabolic process; nitrogen compound metabolic process; nucleobase, nucleoside and nucleotide metabolic process; nucleobase, nucleoside, nucleotide and nucleic acid metabolic process; nucleoside metabolic process; nucleoside phosphate metabolic process; nucleotide catabolic process; nucleotide metabolic process

References:
PMID 9278503, PMID 12499542, PMID 1379743, PMID 8899705, PMID 16738553, PMID 8506346, PMID 7796917, PMID 9661793, PMID 2674901